# ATR-X syndrome
KEGG disease H01752
Also called: X-linked alpha-thalassemia/mental retardation syndrome
Category: Congenital malformation

X-linked alpha-thalassemia/mental retardation syndrome (ATR-X syndrome) is a rare syndromic form of X-linked mental retardation. It is characterized by severe mental retardation in males, characteristic facial appearance, alpha thalassaemia, genital anomalies, skeletal abnormalities, and characteristic posture and/or behavior. ATR-X syndrome is caused by a mutation in the ATRX gene, a critical factor involved in heterochromatin formation at mammalian centromeres and telomeres.

Genes:
  ATRX (ATRX chromatin remodeler)

Pathways:
  Cell cycle (hsa04110)

Networks:
  Chromosome cohesion and segregation (nt06512)

Parent group:
  Thalassemia

Subgroups:
  Alpha-thalassemia myelodysplasia syndrome (ATMDS)

Classification:
  Human diseases in ICD-11 classification > 03 Diseases of the blood or blood-forming organs > Anaemias or other erythrocyte disorders > 3A50  Thalassaemias
  Pathway-based classification of diseases > Cellular processes > nt06512  Chromosome cohesion and segregation

Comment:
  The X-linked mental retardation-hypotonic facies syndrome (MRXHF1) is also caused by mutation in the ATRX gene. MRXHF1 comprises several syndromes previously reported separately. These include Juberg-Marsidi, Carpenter-Waziri, Holmes-Gang, and Smith-Fineman-Myers syndromes. See also H00228 Thalassemia and H00577 Syndromic X-linked mental retardation.

Cross-references:
  ICD-11: 3A50.1
  MeSH: C538258
  OMIM: 301040 300448

References:
  Wada T et al. Non-skewed X-inactivation may cause mental retardation in a female carrier of X-linked alpha-thalassemia/mental retardation syndrome (ATR-X): X-inactivation study of nine female carriers of ATR-X. Am J Med Genet A 138:18-20 (2005) doi:10.1002/ajmg.a.30901
  Thienpont B et al. Partial duplications of the ATRX gene cause the ATR-X syndrome. Eur J Hum Genet 15:1094-7 (2007) doi:10.1038/sj.ejhg.5201878
  De La Fuente R et al. Role of ATRX in chromatin structure and function: implications for chromosome instability and human disease. Reproduction 142:221-34 (2011) doi:10.1530/REP-10-0380
  Gibbons RJ et al. Identification of acquired somatic mutations in the gene encoding chromatin-remodeling factor ATRX in the alpha-thalassemia myelodysplasia syndrome  (ATMDS). Nat Genet 34:446-9 (2003) PMID:12858175 [ATMDS]
